# Mediator complex 2

Organism: Homo sapiens
Source: CORUM
Purification: anti bait coimmunoprecipitation; molecular sieving
Reference: PMID 11416138

Regulation of transcription by RNA polymerase II (Pol II) is controlled by specific combinations of sequence-specific, DNA binding regulatory transcription factors (TFs) bound to a gene's promoter and enhancer regions. These TFs interact with several multiprotein complexes that remodel the chromatin context of the promoter, integrate signals from multiple TFs to control the frequency of transcription initiation, and regulate the efficiency of transcription elongation. One such complex is the Mediator, an ~2-megadalton complex of 20 to 30 subunits that is believed to function as a molecular bridge by simultaneously interacting with both DNA-bound TFs and Pol II. Several identical subunits appear in protein complexes like DRIP/ARC, CRSP, NAT, PC2, SMCC and Mediator, indicating that unique classes of transcription activators may share common sets or subsets of cofactors.

Subunits (3):
- MED14 (mediator complex subunit 14): Mediator of RNA polymerase II transcription subunit 14
- MED23 (mediator complex subunit 23): Mediator of RNA polymerase II transcription subunit 23
- MED6 (mediator complex subunit 6): Mediator of RNA polymerase II transcription subunit 6

Synonyms: High-molecular-mass Mediator complex 2; 2MDa Mediator complex 2
Functions: protein binding; nucleus; positive regulation of DNA-templated transcription; regulation of DNA-binding transcription factor activity
